MetaCyc pathway class: Phenol Degradation

ModelSEED biochemistry holds 6 reactions in this class.

Broader classes: Phenolic Compound Degradation; Aromatic Compound Degradation; Degradation/Utilization/Assimilation

Pathways whose reactions all fall in this class (2):
- phenol degradation I (aerobic) (1 reactions)
- phenol degradation II (anaerobic) (5 reactions)